Pathway figure: Tumour growth and metastasis: Role of NPP2-catalyzed reactions
Paper: Modulation of purinergic signaling by NPP-type ectophosphodiesterases. Cristiana Stefan, et al. Purinergic Signal. 2006 Jun;2(2):361-370. PMC2254485, F5
Automatic matches of the figure's words to Homo sapiens gene names (unchecked): CTNNB1, WNT1, LPA, ADO

Caption: Tumour growth and metastasis: Role of NPP2-catalyzed reactions. In the extracellular milieu the tumour-motility stimulating factor NPP2 generates LPA from LPC. LPA promotes cell proliferation, migration and angiogenesis. In a coupled reaction with 5′-nucleotidase, NPP2 has the potential to hydrolyze ATP, which is cytotoxic for tumours, to adenosine, a tumour-growth promoting factor and stimulator of angiogenesis. The expression of both NPP2 and 5′-nucleotidase is increased by the Wnt/β-catenin pathway, which is activated in many cancers.
